Automatic matches of the figure's words to Homo sapiens gene names (unchecked): PMVK, MVD, FDPS, MVK

Caption: Schematic representation of the MK pathway and various consequences of mevalonate kinase gene (MVK) pathogenic variants for the different MK-associated disease subtypes. Pathogenic variants impede the folding and stability of MK and therefore its enzymatic activity, which results in mevalonic acid accumulation, decreased production of geranyl-geranyl-pyrophosphate, and ultimately activation of the pyrin inflammasome. Dashed arrows represent multiple steps in the pathway; green and red arrows and words depict normal MK (protein) pathway and pathogenic consequences of MVK (gene) mutations, respectively. PP: pyrophosphate; MVD: mevalonate diphosphodecarboxylase; PMVK: phosphomevalonate kinase; FDPS: farnesyl diphosphate synthase; IL-1: interleukin 1.
Paper: Twists and turns of the genetic story of mevalonate kinase-associated diseases: A review. Isabelle Touitou. Genes Dis. 2022 Jul;9(4):1000-1007. PMC9170606, F2
Pathway figure: Twists and turns of the genetic story of mevalonate kinase-associated diseases: A review
